Reaction: Extracellular lipopolysaccharide group O:44 with a very long O antigen polysaccharide [side 1] = Extracellular lipopolysaccharide group O:44 with a very long O antigen polysaccharide [side 2]
Mass and charge balanced. Transport between compartments.
Compounds:
- Extracellular lipopolysaccharide group O:44 with a very long O antigen polysaccharide (MNXM1092137; biggM:LPS44_VL)

The same reaction in each source database:
- BiGG: Extracellular lipopolysaccharide group O:44 with a very long O antigen polysaccharide [model boundary] = Extracellular lipopolysaccharide group O:44 with a very long O antigen polysaccharide [extracellular]
- BiGG: Extracellular lipopolysaccharide group O:44 with a very long O antigen polysaccharide [extracellular] = Extracellular lipopolysaccharide group O:44 with a very long O antigen polysaccharide [periplasm]

Names: Lipopolysaccharide with a very long O-antigenconsisting of 15 repeat unitsgroup O:44 export; Lipopolysaccharide with very long O-antigen consisting of 100 repeat units group O:44 lpt translocase via ATP binding cassette

Source identifiers: BiGG EX_LPS44_VL_e, BiGG LPS44TVL
MetaNetX MNXR156523
